Larocque2014 - Metabolic reconstruction of Clostridium difficile pathogenic strain 630 (iMLTC806cdf) (BioModels MODEL1409240004): Phenylalanine, tyrosine and tryptophan biosynthesis
Organism: Clostridioides difficile 630
19 reactions.

1. 3-deoxy-7-phosphoheptulonate synthase, EC 2.5.1.54
   phosphoenolpyruvate + H2O + D-erythrose-4-phosphate -> phosphate + 3-deoxy-D-arabino-heptulosonate-7-phosphate  (cytosol)

2. 3-dehydroquinate synthase, EC 4.2.3.4
   3-deoxy-D-arabino-heptulosonate-7-phosphate -> phosphate + 3-dehydroquinate  (cytosol)

3. 3-dehydroquinate dehydratase, EC 4.2.1.10
   3-dehydroquinate -> H2O + 3-dehydroshikimate  (cytosol)

4. shikimate dehydrogenase (NADP+), EC 1.1.1.25
   H+ + NADPH + 3-dehydroshikimate -> NADP+ + shikimate  (cytosol)

5. shikimate kinase, EC 2.7.1.71
   ATP + shikimate -> ADP + shikimate-3-phosphate  (cytosol)

6. 3-phosphoshikimate 1-carboxyvinyltransferase, EC 2.5.1.19
   phosphoenolpyruvate + shikimate-3-phosphate -> phosphate + 5-enolpyruvyl-shikimate-3-phosphate  (cytosol)

7. chorismate synthase, EC 4.2.3.5
   5-enolpyruvyl-shikimate-3-phosphate -> phosphate + chorismate  (cytosol)

8. chorismate mutase, EC 5.4.99.5
   chorismate -> prephenate  (cytosol)

9. prephenate dehydrogenase, EC 1.3.1.12
   NAD+ + prephenate <-> CO2 + NADH + H+ + 3-(4-hydroxyphenyl)pyruvate  (cytosol)

10. 4-hydroxyphenylpyruvate carboxy-lyase, EC 4.1.1.80
   3-(4-hydroxyphenyl)pyruvate <-> CO2 + 4-Hydroxyphenylacetaldehyde  (cytosol)

11. 4-Hydroxyphenylacetaldehyde:NAD+ oxidoreductase, EC 1.2.1.5
   H2O + NAD+ + 4-Hydroxyphenylacetaldehyde <-> NADH + H+ + 4-Hydroxyphenylacetate  (cytosol)

12. 4-hydroxyphenylacetate carboxy-lyase, EC 4.1.1.83
   4-Hydroxyphenylacetate -> CO2 + 4-methylphenol  (cytosol)

13. prephenate dehydratase, EC 4.2.1.51
   prephenate <-> H2O + CO2 + phenylpyruvate  (cytosol)

14. phenylalanine:2-oxoglutarate aminotransferase, EC 2.6.1.1, 2.6.1.9
   L-phenylalanine + 2-oxoglutarate <-> L-glutamate + phenylpyruvate  (cytosol)

15. L-arogenate:2-oxoglutarate aminotransferase, EC 2.6.1.79
   L-glutamate + prephenate -> L-arogenate + 2-oxoglutarate  (cytosol)

16. L-arogenate hydro-lyase, EC 4.2.1.51
   L-arogenate <-> H2O + CO2 + L-phenylalanine  (cytosol)

17. L-arogenate:NAD+ oxidoreductase, EC 1.3.1.43
   L-arogenate + NAD+ -> CO2 + NADH + H+ + L-tyrosine  (cytosol)

18. shikimate dehydrogenase (NAD+), EC 1.1.1.25
   NADH + H+ + 3-dehydroshikimate -> NAD+ + shikimate  (cytosol)

19. 2-oxoadipate dehydrogenase complex, EC 1.8.1.4
   CoA + NAD+ + 2-oxoadipate <-> CO2 + NADH + H+ + glutaryl-CoA  (cytosol)